Organism: Homo sapiens

## Subunits
Protein CASC3 (CASC3, UniProt O15234). Core component of the splicing-dependent multiprotein exon junction complex (EJC) deposited at splice junctions on mRNAs. The EJC is a dynamic structure consisting of core proteins and several peripheral nuclear and cytoplasmic associated factors that join the complex only transiently either during EJC assembly or during subsequent mRNA metabolism. The EJC marks the position of the exon-exon junction in the mature mRNA for the gene expression machinery and the core components remain bound to spliced mRNAs throughout all stages of mRNA metabolism thereby influencing downstream processes including nuclear mRNA export, subcellular mRNA localization, translation efficiency and nonsense-mediated mRNA decay (NMD). Stimulates the ATPase and RNA-helicase activities of EIF4A3. Plays a role in the stress response by participating in cytoplasmic stress granules assembly and by favoring cell recovery following stress. Component of the dendritic ribonucleoprotein particles (RNPs) in hippocampal neurons. May play a role in mRNA transport. Binds spliced mRNA in sequence-independent manner, 20-24 nucleotides upstream of mRNA exon-exon junctions. Binds poly(G) and poly(U) RNA homopolymer.
Eukaryotic initiation factor 4A-III (EIF4A3, UniProt P38919), EC 3.6.4.13. ATP-dependent RNA helicase. Component of a splicing-dependent multiprotein exon junction complex (EJC) deposited at splice junction on mRNAs. The EJC is a dynamic structure consisting of a few core proteins and several more peripheral nuclear and cytoplasmic associated factors that join the complex only transiently either during EJC assembly or during subsequent mRNA metabolism. Core components of the EJC, that remains bound to spliced mRNAs throughout all stages of mRNA metabolism, functions to mark the position of the exon-exon junction in the mature mRNA and thereby influences downstream processes of gene expression including mRNA splicing, nuclear mRNA export, subcellular mRNA localization, translation efficiency and nonsense-mediated mRNA decay (NMD). Constitutes at least part of the platform anchoring other EJC proteins to spliced mRNAs. Its RNA-dependent ATPase and RNA-helicase activities are induced by CASC3, but abolished in presence of the MAGOH/RBM8A heterodimer, thereby trapping the ATP-bound EJC core onto spliced mRNA in a stable conformation. The inhibition of ATPase activity by the MAGOH/RBM8A heterodimer increases the RNA-binding affinity of the EJC. Involved in translational enhancement of spliced mRNAs after formation of the 80S ribosome complex. Binds spliced mRNA in sequence-independent manner, 20-24 nucleotides upstream of mRNA exon-exon junctions. Shows higher affinity for single-stranded RNA in an ATP-bound core EJC complex than after the ATP is hydrolyzed.
Protein mago nashi homolog (MAGOH, UniProt P61326). Core component of the splicing-dependent multiprotein exon junction complex (EJC) deposited at splice junctions on mRNAs. The EJC is a dynamic structure consisting of core proteins and several peripheral nuclear and cytoplasmic associated factors that join the complex only transiently either during EJC assembly or during subsequent mRNA metabolism. The EJC marks the position of the exon-exon junction in the mature mRNA for the gene expression machinery and the core components remain bound to spliced mRNAs throughout all stages of mRNA metabolism thereby influencing downstream processes including nuclear mRNA export, subcellular mRNA localization, translation efficiency and nonsense-mediated mRNA decay (NMD). The MAGOH-RBM8A heterodimer inhibits the ATPase activity of EIF4A3, thereby trapping the ATP-bound EJC core onto spliced mRNA in a stable conformation. The MAGOH-RBM8A heterodimer interacts with the EJC key regulator WIBG/PYM leading to EJC disassembly in the cytoplasm and translation enhancement of EJC-bearing spliced mRNAs by recruiting them to the ribosomal 48S preinitiation complex. Involved in the splicing modulation of BCL2L1/Bcl-X (and probably other apoptotic genes); specifically inhibits formation of proapoptotic isoforms such as Bcl-X(S); the function is different from the established EJC assembly.
RNA-binding protein 8A (RBM8A, UniProt Q9Y5S9). Core component of the splicing-dependent multiprotein exon junction complex (EJC) deposited at splice junctions on mRNAs. The EJC is a dynamic structure consisting of core proteins and several peripheral nuclear and cytoplasmic associated factors that join the complex only transiently either during EJC assembly or during subsequent mRNA metabolism. The EJC marks the position of the exon-exon junction in the mature mRNA for the gene expression machinery and the core components remain bound to spliced mRNAs throughout all stages of mRNA metabolism thereby influencing downstream processes including nuclear mRNA export, subcellular mRNA localization, translation efficiency and nonsense-mediated mRNA decay (NMD). The MAGOH-RBM8A heterodimer inhibits the ATPase activity of EIF4A3, thereby trapping the ATP-bound EJC core onto spliced mRNA in a stable conformation. The MAGOH-RBM8A heterodimer interacts with the EJC key regulator WIBG/PYM leading to EJC disassembly in the cytoplasm and translation enhancement of EJC-bearing spliced mRNAs by recruiting them to the ribosomal 48S preinitiation complex. Its removal from cytoplasmic mRNAs requires translation initiation from EJC-bearing spliced mRNAs. Associates preferentially with mRNAs produced by splicing. Does not interact with pre-mRNAs, introns, or mRNAs produced from intronless cDNAs. Associates with both nuclear mRNAs and newly exported cytoplasmic mRNAs. The MAGOH-RBM8A heterodimer is a component of the nonsense mediated decay (NMD) pathway. Involved in the splicing modulation of BCL2L1/Bcl-X (and probably other apoptotic genes); specifically inhibits formation of proapoptotic isoforms such as Bcl-X(S); the function is different from the established EJC assembly.

Enzyme or complex: Exon junction complex (EIF4A3-MLN51-MAGOH-Y14)